EC 2.3.1.50: serine C-palmitoyltransferase (BRENDA) (part 5 of 5)

Han, G.; Gupta, S.D.; Gable, K.; Bacikova, D.; Sengupta, N.; Somashekarappa, N.; Proia, R.L.; Harmon, J.M.; Dunn, T.M. The ORMs interact with transmembrane domain 1 of Lcb1 and regulate serine palmitoyltransferase oligomerization, activity and localization (2019), Biochim. Biophys. Acta, 1864, 245-259 .
Organisms: Saccharomyces cerevisiae
Natural substrates and products: palmitoyl-CoA + L-serine -> CoA + 3-dehydro-D-sphinganine + CO2
Localisation: endoplasmic reticulum
Names used: LCB1 (subunit); LCB2a (subunit); serine palmitoyltransferase; SPT; Tsc3 (small activating subunit)

Choe, H.; Cha, M.; Stewart, J. Semi-rational approach to expand the acyl-CoA chain length tolerance of Sphingomonas paucimobilis serine palmitoyltransferase (2020), Enzyme Microb. Technol., 137, 109515 .
Organisms: Sphingomonas paucimobilis
Protein: spt (Q93UV0)
Natural substrates and products: palmitoyl-CoA + L-serine -> CoA + 3-dehydro-D-sphinganine + CO2
Substrates and products: caproyl-CoA + L-serine -> ? (very low activity); lauroyl-CoA + L-serine -> CoA + 2-amino-1-hydroxytetradecan-3-one + CO2 (18% activity compared to palmitoyl-CoA); no activity with octanoyl-CoA; myristoyl-CoA + L-serine -> CoA + 2-amino-1-hydroxyhexadecan-3-one + CO2 (second best substrate); palmitoyl-CoA + L-serine -> CoA + 3-dehydro-D-sphinganine + CO2 (100% activity)
Cofactors: pyridoxal 5'-phosphate
KM: 0.024 mM for palmitoyl-CoA (mutant enzyme R378K, at pH 7.5 and 25°C); 0.041 mM for palmitoyl-CoA (wild type enzyme, at pH 7.5 and 25°C); 0.08 mM for myristoyl-CoA (wild type enzyme, at pH 7.5 and 25°C); 0.097 mM for myristoyl-CoA (mutant enzyme R378K, at pH 7.5 and 25°C); 0.25 mM for lauroyl-CoA (wild type enzyme, at pH 7.5 and 25°C); 0.56 mM for lauroyl-CoA (mutant enzyme R378K, at pH 7.5 and 25°C); 0.68 mM for caproyl-CoA (wild type enzyme, at pH 7.5 and 25°C); 0.9 mM for caproyl-CoA (mutant enzyme R378K, at pH 7.5 and 25°C); 5.6 mM for L-serine (mutant enzyme R378K, with palmitoyl-CoA as cosubstrate, at pH 7.5 and 25°C); 7.2 mM for L-serine (wild type enzyme, with palmitoyl-CoA as cosubstrate, at pH 7.5 and 25°C)
kcat: 0.034 s-1 for caproyl-CoA (wild type enzyme, at pH 7.5 and 25°C); 0.11 s-1 for lauroyl-CoA (wild type enzyme, at pH 7.5 and 25°C); 0.12 s-1 for palmitoyl-CoA (mutant enzyme R378K, at pH 7.5 and 25°C); 0.13 s-1 for caproyl-CoA (mutant enzyme R378K, at pH 7.5 and 25°C); 0.19 s-1 for myristoyl-CoA (mutant enzyme R378K, at pH 7.5 and 25°C); 0.35 s-1 for lauroyl-CoA (mutant enzyme R378K, at pH 7.5 and 25°C); 0.76 s-1 for myristoyl-CoA (wild type enzyme, at pH 7.5 and 25°C); 0.85 s-1 for palmitoyl-CoA (wild type enzyme, at pH 7.5 and 25°C)
kcat/KM: 0.05 mM-1 s-1 for caproyl-CoA (wild type enzyme, at pH 7.5 and 25°C); 0.14 mM-1 s-1 for caproyl-CoA (mutant enzyme R378K, at pH 7.5 and 25°C); 0.44 mM-1 s-1 for lauroyl-CoA (wild type enzyme, at pH 7.5 and 25°C); 0.625 mM-1 s-1 for lauroyl-CoA (mutant enzyme R378K, at pH 7.5 and 25°C); 1.2 mM-1 s-1 for L-serine (mutant enzyme R378K, with myristoyl-CoA as cosubstrate, at pH 7.5 and 25°C); 1.4 mM-1 s-1 for L-serine (wild type enzyme, with myristoyl-CoA as cosubstrate, at pH 7.5 and 25°C); 2 mM-1 s-1 for myristoyl-CoA (mutant enzyme R378K, at pH 7.5 and 25°C); 5 mM-1 s-1 for palmitoyl-CoA (mutant enzyme R378K, at pH 7.5 and 25°C); 9.5 mM-1 s-1 for myristoyl-CoA (wild type enzyme, at pH 7.5 and 25°C); 21 mM-1 s-1 for palmitoyl-CoA (wild type enzyme, at pH 7.5 and 25°C)
Variants: R378K (the mutant shows lower specific activities for myristoyl-CoA and palmitoyl-CoA but greater efficiencies for caproyl- and lauroyl-CoA compared to the wild type enzyme)
Cloning: expressed in Escherichia coli BL21-Gold (DE3) cells
Purification: Ni-NTA column chromatography
Names used: serine palmitoyltransferase; SPTase

Harrison, P.J.; Gable, K.; Somashekarappa, N.; Kelly, V.; Clarke, D.J.; Naismith, J.H.; Dunn, T.M.; Campopiano, D.J. Use of isotopically labeled substrates reveals kinetic differences between human and bacterial serine palmitoyltransferase (2019), J. Lipid Res., 60, 953-962 .
Organisms: Homo sapiens, Sphingomonas paucimobilis
Protein: SPTLC1 (O15269), SPTLC2 (O15270), SPTSSA (Q969W0) (subunit LCB1 and LCB2 and ssSPTa) [Homo sapiens]
Natural substrates and products: palmitoyl-CoA + L-serine -> CoA + 3-dehydro-D-sphinganine + CO2 [Sphingomonas paucimobilis, Homo sapiens]
Substrates and products: palmitoyl-CoA + [1,2,3-13C,2-15N] L-serine -> ? [Sphingomonas paucimobilis, Homo sapiens]; palmitoyl-CoA + [2,3,3-D] L-serine -> ? [Sphingomonas paucimobilis, Homo sapiens]; palmitoyl-CoA + [2-13C] L-serine -> ? [Sphingomonas paucimobilis, Homo sapiens]; palmitoyl-CoA + [3,3-D] L-serine -> ? [Sphingomonas paucimobilis, Homo sapiens]
Cofactors: pyridoxal 5'-phosphate [Sphingomonas paucimobilis, Homo sapiens]
KM: 1.56 mM for L-serine (at pH 8.1 and 37°C) [Sphingomonas paucimobilis]; 1.79 mM for [1,2,3-13C,2-15N] L-serine (at pH 8.1 and 37°C) [Sphingomonas paucimobilis]; 2.72 mM for [3,3-D] L-serine (at pH 8.1 and 37°C) [Sphingomonas paucimobilis]; 3.64 mM for [2-13C] L-serine (at pH 8.1 and 37°C) [Sphingomonas paucimobilis]; 4.09 mM for [2,3,3-D] L-serine (at pH 8.1 and 37°C) [Sphingomonas paucimobilis]
Specific activity: 0.0104 µmol/min/mg (with [2,3,3-D] L-serine as cosubstrate, at pH 8.1 and 37°C) [Homo sapiens]; 0.0113 µmol/min/mg (with[2-13C] L-serine as cosubstrate, at pH 8.1 and 37°C) [Homo sapiens]; 0.0116 µmol/min/mg (with L-serine as cosubstrate, at pH 8.1 and 37°C) [Homo sapiens]; 0.0122 µmol/min/mg (with [3,3-D] L-serine as cosubstrate, at pH 8.1 and 37°C) [Homo sapiens]; 0.0129 µmol/min/mg (with [1,2,3-13C,2-15N] L-serine as cosubstrate, at pH 8.1 and 37°C) [Homo sapiens]; 0.177 µmol/min/mg (with [2,3,3-D] L-serine as cosubstrate, at pH 8.1 and 37°C) [Sphingomonas paucimobilis]; 0.386 µmol/min/mg (with L-serine as cosubstrate, at pH 8.1 and 37°C) [Sphingomonas paucimobilis]; 0.397 µmol/min/mg (with [3,3-D] L-serine as cosubstrate, at pH 8.1 and 37°C) [Sphingomonas paucimobilis]; 0.411 µmol/min/mg (with [2-13C] L-serine as cosubstrate, at pH 8.1 and 37°C) [Sphingomonas paucimobilis]; 0.441 µmol/min/mg (with [1,2,3-13C,2-15N] L-serine as cosubstrate, at pH 8.1 and 37°C) [Sphingomonas paucimobilis]
Cloning: expressed in Escherichia coli BL21(DE3) cells [Sphingomonas paucimobilis]; expressed in Saccharomyces cerevisiae DELTAlcb1 strain [Homo sapiens]
Purification: nickel resin column chromatography [Homo sapiens]; Superdex S200 gel filtration [Sphingomonas paucimobilis]
Names used: LCB1 (subunit) [Sphingomonas paucimobilis, Homo sapiens]; LCB2 (subunit) [Sphingomonas paucimobilis, Homo sapiens]; serine palmitoyltransferase [Sphingomonas paucimobilis, Homo sapiens]; SPT [Sphingomonas paucimobilis, Homo sapiens]; ssSPTa (subunit) [Homo sapiens]

Davis, D.L.; Mahawar, U.; Pope, V.S.; Allegood, J.; Sato-Bigbee, C.; Wattenberg, B.W. Dynamics of sphingolipids and the serine palmitoyltransferase complex in rat oligodendrocytes during myelination (2020), J. Lipid Res., 61, 505-522 .
Organisms: Rattus norvegicus
Protein: Sptlc1 (D4A2H2), Sptlc2 (Q3B7D2) (subunit SPTLC1 and SPTLC2)
Natural substrates and products: palmitoyl-CoA + L-serine -> CoA + 3-dehydro-D-sphinganine + CO2
Substrates and products: myristoyl-CoA + L-serine -> CoA + 2-amino-1-hydroxyhexadecan-3-one + CO2; stearoyl-CoA + L-serine -> CoA + (2S)-2-amino-1-hydroxyicosan-3-one + CO2
Expression: up-regulated (the levels of subunits SPTLC1 and 2 progressively increase at both the protein and mRNA levels in oligodendrocytes as the cells differentiate from immature oligodendrocyte progenitors (day 2) into mature myelinating oligodendrocytes (day 16))
Localisation: endoplasmic reticulum
Source tissue: brain; oligodendrocyte
Subunits: heterodimer
Names used: serine palmitoyltransferase; SPT; SPTLC1 (subunit); SPTLC2 (subunit)

Li, J.; Yin, J.; Rong, C.; Li, K.E.; Wu, J.X.; Huang, L.Q.; Zeng, H.Y.; Sahu, S.K.; Yao, N. Orosomucoid proteins interact with the small subunit of serine palmitoyltransferase and contribute to sphingolipid homeostasis and stress responses in Arabidopsis (2016), Plant Cell, 28, 3038-3051 .
Organisms: Arabidopsis thaliana
Protein: ecotype Col-0
Natural substrates and products: palmitoyl-CoA + L-serine -> CoA + 3-dehydro-D-sphinganine + CO2
Cofactors: pyridoxal 5'-phosphate
Inhibitors (-): orosomucoid proteins ORM1 and ORM2 inhibit the function of the small subunit ssSP and thus negatively regulate enzyme activity
Names used: LCB1 (subunit); LCB2a (subunit); LCB2b (subunit); serine palmitoyltransferase; SPT; ssSPT (small subunit)

Ziv, C.; Malitsky, S.; Othman, A.; Ben-Dor, S.; Wei, Y.; Zheng, S.; Aharoni, A.; Hornemann, T.; Vardi, A. Viral serine palmitoyltransferase induces metabolic switch in sphingolipid biosynthesis and is required for infection of a marine alga (2016), Proc. Natl. Acad. Sci. USA, 113, E1907-E1916 .
Organisms: Emiliania huxleyi, Emiliania huxleyi CCMP374, Emiliania huxleyi virus sp., Emiliania huxleyi virus sp. 201
Natural substrates and products: palmitoyl-CoA + L-serine -> CoA + 3-dehydro-D-sphinganine + CO2 [Emiliania huxleyi virus sp., Emiliania huxleyi virus sp. 201]; pentadecanoyl-CoA + L-serine -> ? [Emiliania huxleyi, Emiliania huxleyi CCMP374]
Substrates and products: heptadecanoyl-CoA + L-serine -> ? [Emiliania huxleyi, Emiliania huxleyi CCMP374]; heptadecanoyl-CoA + L-serine -> ? (less than 50% activity compared to palmitoyl-CoA) [Emiliania huxleyi virus sp., Emiliania huxleyi virus sp. 201]; myristoyl-CoA + L-serine -> ? [Emiliania huxleyi, Emiliania huxleyi CCMP374]; myristoyl-CoA + L-serine -> ? (less than 50% activity compared to palmitoyl-CoA) [Emiliania huxleyi virus sp., Emiliania huxleyi virus sp. 201]; palmitoyl-CoA + L-serine -> CoA + 3-dehydro-D-sphinganine + CO2 [Emiliania huxleyi, Emiliania huxleyi CCMP374]; palmitoyl-CoA + L-serine -> CoA + 3-dehydro-D-sphinganine + CO2 (100% activity) [Emiliania huxleyi virus sp., Emiliania huxleyi virus sp. 201]; pentadecanoyl-CoA + L-serine -> ? (less than 50% activity compared to palmitoyl-CoA) [Emiliania huxleyi virus sp., Emiliania huxleyi virus sp. 201]
Cofactors: pyridoxal 5'-phosphate [Emiliania huxleyi, Emiliania huxleyi virus sp.]
Inhibitors (-): myriocin [Emiliania huxleyi, Emiliania huxleyi virus sp.]
Expression: up-regulated (the enzyme is highly expressed at early stages of infection of the host Emiliania huxleyi) [Emiliania huxleyi virus sp.]
Subunits: x * 100000, SDS-PAGE [Emiliania huxleyi]
Names used: serine palmitoyltransferase [Emiliania huxleyi, Emiliania huxleyi virus sp.]; SPT [Emiliania huxleyi, Emiliania huxleyi virus sp.]